MNXR163893: L-phenylalanine,tetrahydropteridine:oxygen oxidoreductase (4-hydroxylating)

Reaction: 4a-Hydroxy-5,6,7,8-tetrahydropteridine (MNXM1096346) + L-tyrosine (MNXM76) = 5,6,7,8-tetrahydropteridine (MNXM1371545) + O2 (MNXM735438) + L-phenylalanine (MNXM741664)
Not balanced or not checked.
Compounds:
- 4a-Hydroxy-5,6,7,8-tetrahydropteridine (MNXM1096346; keggC:C22239), C6H10N4O, charge 0, SMILES OC12CN=CN=C1NCCN2
- L-tyrosine (MNXM76; chebi:58315), C9H11NO3, charge 0, SMILES [NH3+][C@@H](CC1=CC=C(O)C=C1)C(=O)[O-]
- 5,6,7,8-tetrahydropteridine (MNXM1371545; chebi:28889), C6H8N4, charge 0, SMILES C1=NC=C2NCCNC2=N1
- O2 (MNXM735438; chebi:15379), O2, charge 0, SMILES O=O
- L-phenylalanine (MNXM741664; chebi:58095), C9H11NO2, charge 0, SMILES [NH3+][C@@H](CC1=CC=CC=C1)C(=O)[O-]
EC numbers: 1.14.16.1 (phenylalanine 4-monooxygenase)

The same reaction in each source database:
- KEGG R12540 (L-phenylalanine,tetrahydropteridine:oxygen oxidoreductase (4-hydroxylating)): L-Phenylalanine + Tetrahydropteridine + Oxygen <=> L-Tyrosine + 4a-Hydroxy-5,6,7,8-tetrahydropteridine
